MetaCyc pathway: superpathway of branched chain amino acid biosynthesis

19 reactions in ModelSEED biochemistry, ordered through shared intermediates.

1. rxn00806 | L-Leucine:2-oxoglutarate aminotransferase | 2-Oxoglutarate + L-Leucine <=> L-Glutamate + 4MOP | EC 2.6.1.42, 2.6.1.6, 2.6.1.67; dG'0 -0.4 +/- 0.1 kcal/mol (openTECR)
2. rxn00903 | L-Valine:2-oxoglutarate aminotransferase | 2-Oxoglutarate + L-Valine <=> L-Glutamate + 3-Methyl-2-oxobutanoate | EC 2.6.1.42, 2.6.1.6
3. rxn00902 | acetyl-CoA:3-methyl-2-oxobutanoate C-acetyltransferase (thioester-hydrolysing, carboxymethyl-forming) | CoA + H+ + 2-Isopropylmalate <=> H2O + Acetyl-CoA + 3-Methyl-2-oxobutanoate | EC 2.3.3.13, 4.1.3.12; dG'0 8.1 +/- 0.4 kcal/mol (eQuilibrator)
4. rxn01575 | L-Isoleucine:2-oxoglutarate aminotransferase | 2-Oxoglutarate + L-Isoleucine <=> L-Glutamate + 3MOP | EC 2.6.1.42
5. rxn02789 | 2-Isopropylmalate hydro-lyase | 2-Isopropylmalate <=> H2O + 2-Isopropylmaleate | EC 4.2.1.33; dG'0 1.6 +/- 0.5 kcal/mol (eQuilibrator)
6. rxn02811 | 3-Isopropylmalate hydro-lyase | 3-Isopropylmalate <=> H2O + 2-Isopropylmaleate | EC 4.2.1.33; dG'0 -0.2 +/- 0.5 kcal/mol (eQuilibrator)
7. rxn03062 | 3-Isopropylmalate:NAD+ oxidoreductase | NAD + 3-Isopropylmalate <=> NADH + H+ + 2-isopropyl-3-oxosuccinate | EC 1.1.1.85; dG'0 6.4 +/- 0.3 kcal/mol (eQuilibrator)
8. rxn01208 | R01652 | H+ + 2-isopropyl-3-oxosuccinate => CO2 + 4MOP | dG'0 -3.1 +/- 1.3 kcal/mol (Group contribution)
9. rxn08043 | pyruvate:2-oxobutanoate acetaldehydetransferase (decarboxylating) | Pyruvate + H+ + 2-Oxobutyrate => CO2 + 2-Aceto-2-hydroxybutanoate | EC 2.2.1.6; dG'0 -10.6 +/- 1.2 kcal/mol (Group contribution)
10. rxn08764 | ketol-acid reductoisomerase (2-Acetolactate) | NADPH + H+ + 2-Aceto-2-hydroxybutanoate <=> NADP + 2,3-Dihydroxy-3-methylvalerate | EC 1.1.1.86; dG'0 -6.4 +/- 0.3 kcal/mol (eQuilibrator)
11. rxn03437 | (R)-2,3-Dihydroxy-3-methylpentanoate hydro-lyase | 2,3-Dihydroxy-3-methylvalerate => H2O + 3MOP | EC 4.2.1.9; dG'0 -6.8 +/- 0.4 kcal/mol (eQuilibrator)
12. rxn15021 | pyruvate:pyruvate acetaldehydetransferase (decarboxylating) | 2 Pyruvate + H+ => CO2 + (S)-2-Acetolactate | EC 2.2.1.6, 4.1.3.18
13. rxn15466 | (R)-2,3-Dihydroxy-3-methylbutanoate:NADP+ oxidoreductase (isomerizing) | NADP + (R)-2,3-Dihydroxy-3-methylbutanoate <=> NADPH + H+ + (S)-2-Acetolactate | EC 1.1.1.86; dG'0 6.4 +/- 0.3 kcal/mol (eQuilibrator)
14. rxn19027 | acetohydroxy acid reductoisomerase | NADP + DIOH-ISOVALERATE <=> NADPH + H+ + (S)-2-Acetolactate | EC 1.1.1.86; dG'0 6.4 +/- 0.3 kcal/mol (eQuilibrator)
15. rxn15467 | (R)-2,3-Dihydroxy-3-methylbutanoate hydro-lyase | (R)-2,3-Dihydroxy-3-methylbutanoate => H2O + 3-Methyl-2-oxobutanoate | EC 4.2.1.9; dG'0 -6.8 +/- 0.4 kcal/mol (eQuilibrator)
16. rxn19544 | alpha,beta-dihydroxyisovalerate dehydratase | DIOH-ISOVALERATE => H2O + 3-Methyl-2-oxobutanoate | EC 4.2.1.9; dG'0 -6.8 +/- 0.4 kcal/mol (eQuilibrator)
17. rxn43798 | unnamed reaction | NH3 + 2-Oxobutyrate => H2O + 2-iminobutanoate | EC 3.5.99.10
18. rxn45899 | unnamed reaction | L-Threonine <=> H2O + 2-Aminobut-2-enoate
19. rxn47659 | unnamed reaction | 2-Aminobut-2-enoate => 2-iminobutanoate

Classes: Proteinogenic Amino Acid Biosynthesis; Amino Acid Biosynthesis

Contains: L-isoleucine biosynthesis I (from threonine); L-leucine biosynthesis; L-valine biosynthesis